Organism: Homo sapiens
Source: OmniPath, functional category of intercellular communication
Parent category: secreted peptidase

Members (1):
1. RNPEP

Category: m1 metallopeptidase